Ascorbic Acid
Capra, Comparative Toxicogenomics Database, MeSH D001205

Interactions in context:
- Ascorbic Acid inhibits the reaction [Methoxychlor results in decreased activity of GSR protein] (PMID 11753474)
